pegvisomant
organism not stated, Comparative Toxicogenomics Database, MeSH C406545

Interactions in context:
- pegvisomant binds to and results in decreased activity of GHR protein (PMID 18388193)
